Organism: Arabidopsis thaliana
Source: PlantGSEA

Genes (17):
RMA2, AT3G52060, AT3G06070, ACHT5, BT5, AT5G18630, AT3G15630, BMY3, TPS9, BZO2H3, AT3G23880, BT2, RAV2, RVE1, CDF2, AT1G10150, AT4G39675

Set: USADEL_LIGHT/DARK_SUC_DN
Repressed-group in early in the light/dark cycle >2-fold changes within 30 min after adding 15 mM Suc to C-starved seedlings was extracted from Osuna et al. (2007). (Table II PubmedID:18305208)
Collection: Literature
